A compound

## Properties
- Formula: C10H15N2O6R

## Reactions
- LysW-L-glutamyl 5-phosphate + NADPH + H+ <=> this compound + NADP+ + Orthophosphate (R10931, EC 1.2.1.106)
- this compound + L-Glutamate <=> LysW-L-ornithine + 2-Oxoglutarate (R10932, EC 2.6.1.-)

## Pathways
- Arginine biosynthesis (map00220)
- Metabolic pathways (map01100)
- 2-Oxocarboxylic acid metabolism (map01210)
- Biosynthesis of amino acids (map01230)

## Modules
- Ornithine biosynthesis, mediated by LysW, glutamate => ornithine (M00763)

Name of this compound: LysW-L-glutamate 5-semialdehyde
KEGG compound C20950
Also called: [Amino-group carrier protein]-C-terminal-gamma-(L-glutamate 5-semialdehyde-2-yl)-L-glutamate

## Cross-references
- PubChem: 254741412
